Decrease of neuronal network function leads to Altered, white brain matter
Key event relationship 3666, AOP-Wiki
Upstream event: Decrease of neuronal network function
Downstream event: Altered, white brain matter

Part of:
- Decreased thyroid hormone levels in the brain regulated via transport, metabolism and TR activation leading to decreased cognition and motor function (AOP 610)